Nitrogen Metabolism in Shigella dysenteriae Sd197
Subsystem of iSDY_1059, a genome-scale metabolic model of Shigella dysenteriae Sd197. It holds 6 reactions and 9 genes.

1. NADH:flavorubredoxin oxidoreductase (NHFRBO), EC 1.7.1.14
   H+ + Nicotinamide adenine dinucleotide - reduced + 2 Nitric oxide -> H2O + Nitrous oxide + Nicotinamide adenine dinucleotide  (cytosol)
   Genes: SDY_2907 and ygbD

2. Nitrate reductase (Ubiquinol-8) (NO3R1bpp)
   Nitrate [periplasm] + Ubiquinol-8 [cytosol] -> H2O [periplasm] + Nitrite [periplasm] + Ubiquinone-8 [cytosol]
   Genes: (napB and napA) and napC and napG and napH

3. Nitrate reductase (Menaquinol-8) (periplasm) (NO3R2bpp), EC 1.7.99.4
   Menaquinol 8 [cytosol] + Nitrate [periplasm] -> H2O [periplasm] + Menaquinone 8 [cytosol] + Nitrite [periplasm]
   Genes: (napB and napA) and napC

4. Nitric oxide dioxygenase (NODOx), EC 1.14.12.17
   Nicotinamide adenine dinucleotide - reduced + 2 Nitric oxide + 2 O2 -> H+ + Nicotinamide adenine dinucleotide + 2 Nitrate  (cytosol)
   Genes: hmpA

5. Nitric oxide dioxygenase (NODOy), EC 1.14.12.17
   Nicotinamide adenine dinucleotide phosphate - reduced + 2 Nitric oxide + 2 O2 -> H+ + Nicotinamide adenine dinucleotide phosphate + 2 Nitrate  (cytosol)
   Genes: hmpA

6. Ureidoglycolate hydrolase (UGLYCH), EC 3.5.3.19, 3.5.1.116
   H2O + 2 H+ + (-)-Ureidoglycolate -> CO2 + Glyoxylate + 2 Ammonium  (cytosol)
   Genes: ybbT

Genes: SDY_2907, ygbD, napB, napA, napC, napG, napH, hmpA, ybbT